Type: protein
Organism: Homo sapiens

Targets:
[this protein] up-regulates the activity of CTBP1 (indirect). PMID 19277896
[this protein] up-regulates Epithelial-mesenchymal_transition (phenotype) (indirect). PMID 29305973, PMID 19055748, PMID 27239445
[this protein] up-regulates Metastasis (phenotype) (indirect). PMID 27239445
[this protein] is a component of SNAIL/RELA/PARP1 (complex). PMID 22223884
[this protein] increases the expression of PLAU by transcriptional regulation (indirect). PMID 19055748
[this protein] increases the expression of SERPINE1 by transcriptional regulation (indirect). PMID 19055748
[this protein] increases the expression of SNAI2 by transcriptional regulation. PMID 18832382
[this protein] increases the expression of VIM by transcriptional regulation. PMID 34638469
[this protein] increases the expression of ZEB1 by transcriptional regulation. PMID 18832382
[this protein] increases the expression of ZEB2 by transcriptional regulation. PMID 18832382
[this protein] down-regulates the quantity of CDH1 by transcriptional regulation (indirect). PMID 19055748
[this protein] represses the expression of CDH1 by transcriptional regulation. PMID 15311212
[this protein] represses the expression of CLDN3 by transcriptional regulation. PMID 23589827
[this protein] represses the expression of CLDN4 by transcriptional regulation. PMID 23743355
[this protein] represses the expression of CLDN7 by transcriptional regulation. PMID 23743355, PMID 19277896
[this protein] represses the expression of Claudin (protein family) by transcriptional regulation. PMID 12668723
[this protein] represses the expression of HPGD by transcriptional regulation (indirect). PMID 19010907
[this protein] represses the expression of OCLN by transcriptional regulation. PMID 12668723
[this protein] represses the expression of PXDN by transcriptional regulation. PMID 29305973

Regulator: SNAI1
Identifier: O95863
Protein name: Zinc finger protein SNAI1